Caption: Proposed pathway for the biosynthesis of mycemycins C–E in S. olivaceus FXJ8.012Δ1741. The pathway for mycemycins A and B in S. sp. FXJ1.235 is shown in .
Paper: Identification and Characterization of Mycemycin Biosynthetic Gene Clusters in Streptomyces olivaceus FXJ8.012 and Streptomyces sp. FXJ1.235. Fangying Song, et al. Mar Drugs. 2018 Mar;16(3):98. PMC5867642, Figure 6
Pathway figure: Proposed pathway for the biosynthesis of mycemycins C–E in S
